Iloprost Drug Metabolism Action Pathway (SMP0143511)

Organism: Homo sapiens
Category: Drug Action

Compounds and other labels in the diagram
Iloprost